MNXR157610: Galactolipid galactosyltransferase(20:5(5Z,8Z,11Z,14Z,17Z)/16:3(6Z,9Z,12Z))

Reaction: 1,2-Diacyl-sn-glycerol(20:5(5Z,8Z,11Z,14Z,17Z)/16:2(9Z,12Z)) (MNXM1091565) + Digalactosyl-diacylglycerol(20:5(5Z,8Z,11Z,14Z,17Z)/16:3(6Z,9Z,12Z)) (MNXM1092847) = 1,2-Diacyl-3-O-galactosyl-sn-glycerol(20:5(5Z,8Z,11Z,14Z,17Z)/16:2(9Z,12Z)) (MNXM1093379) + 1,2-Diacyl-3-O-galactosyl-sn-glycerol(20:5(5Z,8Z,11Z,14Z,17Z)/16:3(6Z,9Z,12Z)) (MNXM1093380)
Not balanced or not checked.
Compounds:
- 1,2-Diacyl-sn-glycerol(20:5(5Z,8Z,11Z,14Z,17Z)/16:2(9Z,12Z)) (MNXM1091565; biggM:12dgr205n3162n4)
- Digalactosyl-diacylglycerol(20:5(5Z,8Z,11Z,14Z,17Z)/16:3(6Z,9Z,12Z)) (MNXM1092847; biggM:dgdg205n3163n4)
- 1,2-Diacyl-3-O-galactosyl-sn-glycerol(20:5(5Z,8Z,11Z,14Z,17Z)/16:2(9Z,12Z)) (MNXM1093379; biggM:mgdg205n3162n4)
- 1,2-Diacyl-3-O-galactosyl-sn-glycerol(20:5(5Z,8Z,11Z,14Z,17Z)/16:3(6Z,9Z,12Z)) (MNXM1093380; biggM:mgdg205n3163n4)

The same reaction in each source database:
- BiGG GGGT_EPA_HDTE_12_h (Galactolipid galactosyltransferase(20:5(5Z,8Z,11Z,14Z,17Z)/16:3(6Z,9Z,12Z))): Digalactosyl-diacylglycerol(20:5(5Z,8Z,11Z,14Z,17Z)/16:3(6Z,9Z,12Z)) + 1,2-Diacyl-sn-glycerol(20:5(5Z,8Z,11Z,14Z,17Z)/16:2(9Z,12Z)) = 1,2-Diacyl-3-O-galactosyl-sn-glycerol(20:5(5Z,8Z,11Z,14Z,17Z)/16:2(9Z,12Z)) + 1,2-Diacyl-3-O-galactosyl-sn-glycerol(20:5(5Z,8Z,11Z,14Z,17Z)/16:3(6Z,9Z,12Z))
